chondroitin sulfate degradation (metazoa)

Organism: Homo sapiens
Source: HumanCyc 17.1

Steps:
1. H2O + chondroitin sulfate => chondroitin sulfate disaccharide (EC 3.2.1.35; RXN-11620)
   enzyme: chondroitin sulfate hydrolase, encoded by HYAL1; located in lysosome; evidence: experimental, PMID 9223416. Note: About hyaluronidases Hyaluronan is a multifunctional high molecular weight polysaccharide found throughout the animal kingdom, especially in the extracellular matrix (ECM) of soft connective tissues. Hyaluronan is thought to be involved in cell proliferation, migration and differentiation. Hyaluronidase-mediated degradation of hyaluronan increases the permeability of connective tissues and decreases the viscosity of body fluids and is involved in many biological processes, including acrosomal reaction/ovum fertilization. Despite their name, some of the hyaluronidases have been observed to degrade not only hyaluronan, but also a chondroitin sulfate and dermatan sulfate containing 4-O-sulfo-N-acetyl-D-galactosamine and L-iduronate 2-O-sulfate-[core protein] [PMID 14771896, 4228841, 4228842, 11427239]. As a matter of fact, one of the mammalian hyaluronidases (HS02883) is specific for a chondroitin sulfate and does not accept hyaluronan as a substrate [PMID 19889881]. Six hyaluronidase-like genes have been identified in humans. They include HS03763, HS00926, G-12142, HS02883, HS02884 and one pseudogene, PHYAL1 [PMID 10493834, 11731267]. Three of these, HS00926, HS02883, and HS02884, are anchored to the plasma membrane by a glycosylphosphatidylinositol (GPI) link [PMID 14514708]. The mechanism of catalysis employed by these enzymes is unique, as the substrate participates in the mechanism of action of its own catalysis [PMID 16104017]. About This enzyme HS03763 and HS00926 are the major hyaluronidases expressed in human somatic tissues, and HS03763 is also the predominant hyaluronidase of human plasma. The enzyme has been purified to homogeneity from plasma, and the gene encoding it was cloned and expressed in human embryonic kidney cells [PMID 9223416]. This enzyme exists only as a 54 kDa single polypeptide glycoprotein in plasma, but a shorter 49 kDa form has been detected in urine [PMID 9409739] The enzyme, is most active at an acidic pH and is located in the lysosome, generates predominantly tetrasaccharides and hexasaccharides. The enzyme can hydrolyze both hyaluronan and a chondroitin sulfate, although the latter is degraded in a much slower rate. The bonds that are common in dermatan sulfate containing 4-O-sulfo-N-acetyl-D-galactosamine and L-iduronate 2-O-sulfate-[core protein] are not a substrate [PMID 19889881]. Mutations in this gene are associated with mucopolysaccharidosis type IX, or hyaluronidase deficiency [PMID 10339581]. The gene is one of several related genes in a region of chromosome 3p21.3 associated with tumor suppression [PMID 10702795, 9503017, 8603390]. Eight alternatively spliced transcript variants of this gene encoding six distinct isoforms have been described [PMID 12084718].
   enzyme: chondroitin sulfate hydrolase, encoded by SPAM1; evidence: experimental, PMID 6421315. Note: About hyaluronidases Hyaluronan is a multifunctional high molecular weight polysaccharide found throughout the animal kingdom, especially in the extracellular matrix (ECM) of soft connective tissues. Hyaluronan is thought to be involved in cell proliferation, migration and differentiation. Hyaluronidase-mediated degradation of hyaluronan increases the permeability of connective tissues and decreases the viscosity of body fluids and is involved in many biological processes, including acrosomal reaction/ovum fertilization. Despite their name, some of the hyaluronidases have been observed to degrade not only hyaluronan, but also a chondroitin sulfate and dermatan sulfate containing 4-O-sulfo-N-acetyl-D-galactosamine and L-iduronate 2-O-sulfate-[core protein] [PMID 14771896, 4228841, 4228842, 11427239]. As a matter of fact, one of the mammalian hyaluronidases (HS02883) is specific for a chondroitin sulfate and does not accept hyaluronan as a substrate [PMID 19889881]. Six hyaluronidase-like genes have been identified in humans. They include HS03763, HS00926, G-12142, HS02883, HS02884 and one pseudogene, PHYAL1 [PMID 10493834, 11731267]. Three of these, HS00926, HS02883, and HS02884, are anchored to the plasma membrane by a glycosylphosphatidylinositol (GPI) link [PMID 14514708]. The mechanism of catalysis employed by these enzymes is unique, as the substrate participates in the mechanism of action of its own catalysis [PMID 16104017]. About This enzyme The HS02884 (SPerm Adhesion Molecule 1) gene is located on chromosome region 7q31.3, close to HS02883 [PMID 2269661, 8234258, 8575780], and encodes a GPI-anchored enzyme that is located on the sperm surface and in the lysosome-derived acrosome, where it is bound to the inner acrosomal membrane. The enzyme, which is commonly associated with testes, facilitates penetration of sperm to the ovum by digesting the hyaluronate layer that surrounds the cumulus cells [PMID 8282124, 8195297]. PH-20 is unique among the hyaluronidases in that it has enzyme activity at both acid and neutral pH. The neutral pH activity is responsible for the degradation of the cumulus extra cellular matrix layer [PMID 11114590]. The enzyme is also known to process a chondroitin sulfate is a slower rate [PMID 14329286, 11427239]. The protein also acts as a receptor that plays a role in hyaluronic acid induced cell signaling, and a receptor that is involved in sperm-zona pellucida adhesion [PMID 11731269]. Abnormal expression of this gene in tumors has implicated this protein in degradation of basement membranes leading to tumor invasion and metastasis. Multiple protein isoforms are encoded by transcript variants of this gene. Note that this gene was previously referred to as HYAL1. However, that name now belongs to a different gene, and this gene has been assigned the official symbol SPAM1.
   enzyme: chondroitin sulfate hydrolase, encoded by HYAL4; evidence: experimental, PMID 19889881. Note: About hyaluronidases Hyaluronan is a multifunctional high molecular weight polysaccharide found throughout the animal kingdom, especially in the extracellular matrix (ECM) of soft connective tissues. Hyaluronan is thought to be involved in cell proliferation, migration and differentiation. Hyaluronidase-mediated degradation of hyaluronan increases the permeability of connective tissues and decreases the viscosity of body fluids and is involved in many biological processes, including acrosomal reaction/ovum fertilization. Despite their name, some of the hyaluronidases have been observed to degrade not only hyaluronan, but also a chondroitin sulfate and dermatan sulfate containing 4-O-sulfo-N-acetyl-D-galactosamine and L-iduronate 2-O-sulfate-[core protein] [PMID 14771896, 4228841, 4228842, 11427239]. As a matter of fact, one of the mammalian hyaluronidases (HS02883) is specific for a chondroitin sulfate and does not accept hyaluronan as a substrate [PMID 19889881]. Six hyaluronidase-like genes have been identified in humans. They include HS03763, HS00926, G-12142, HS02883, HS02884 and one pseudogene, PHYAL1 [PMID 10493834, 11731267]. Three of these, HS00926, HS02883, and HS02884, are anchored to the plasma membrane by a glycosylphosphatidylinositol (GPI) link [PMID 14514708]. The mechanism of catalysis employed by these enzymes is unique, as the substrate participates in the mechanism of action of its own catalysis [PMID 16104017]. About This enzyme The HS02883 gene is located on chromosome region 7q31.3, close to HS02884. The gene is differentially expressed in placenta and skeletal muscle [PMID 10493834]. As mentioned above, HS02883 is specific for a chondroitin sulfate and does not accept hyaluronan as a substrate [PMID 11731267]. A soluble form of the protein was expressed in COS-7 cells and partially purified. The enzyme could degrade several types of a chondroitin sulfate, but could not degrade dermatan sulfate containing 4-O-sulfo-N-acetyl-D-galactosamine and L-iduronate 2-O-sulfate-[core protein]. The best substrate was chondroitin sulfate D [PMID 19889881].
2. [chondroitin]-4-O-sulfo-N-acetylgalactosamine + H2O => H+ + [chondroitin]-N-acetyl-galactosamine + sulfate (EC 3.1.6.12; 3.1.6.12-RXN)
   enzyme: N-acetylgalactosamine-4-sulfatase, encoded by ARSB; located in lysosomal lumen; evidence: experimental, PMID 1968043, 2303452. Note: This lysozomal enzyme hydrolyzes the sulfate ester group from N-acetyl-β-D-galactosamine 4-sulfate residues of a chondroitin sulfate and dermatan sulfate containing 4-O-sulfo-N-acetyl-D-galactosamine and L-iduronate 2-O-sulfate-[core protein]. A cDNA has been isolated and sequenced as well, and overexpression in transfected baby hamster kidney (BHK) cells [PMID 2303452]. In a separate study the enzyme has been purified to homogeneity and the amino acid sequence was used to identify a cDNA from a hepatoma library [PMID 1968043]. The gene has been cloned and sequenced again from a lambda-phage library [PMID 7687847]. The protein is expressed as a 57 kDa species in human liver, and dissociates into 43 kDa and 8 kDa subunits under reducing conditions [PMID 1930244]. Defects in this gene cause Maroteaux-Lamy syndrome [PMID 1718978, 11668612].
3. H2O + [chondroitin]-6-O-sulfo-N-acetylgalactosamine => H+ + [chondroitin]-N-acetyl-galactosamine + sulfate (EC 3.1.6.4; 3.1.6.4-RXN)
   enzyme: chondroitin N-acetylgalactosamine-6-sulfatase, encoded by GALNS; inhibited by heparin (competitive), chondroitin sulfate (competitive), phosphate, chloride, heparan sulfate (competitive); located in lysosomal lumen; evidence: experimental, PMID 39554, 1755850, 1953646. Note: N-acetylgalactosamine-6-sulfatase is a lysosomal exohydrolase required for the degradation of the glycosaminoglycans a keratan sulfate as well as types of a chondroitin sulfate that have 6-sulfate modifications on N-acetyl-α-D-galactosamine residues [PMID 6213226]. The enzyme was purified about 20000-fold from the soluble extract of human placenta. The purified enzyme appears to form an aggregate and its molecular weight was determined to be 100 kDa as determined by gel filtration. The subunits are glycosylated, and appear with a size of 78 kDa on a denaturing electrophoresis gel [PMID 39554]. Another study reports that the enzyme a native molecular mass of 62 kDa by gel filtration and 70 kDa by SDS-PAGE. When the enzyme was reduced by DTT, it contained polypeptides of molecular masses 57 kDa, 39 kDa and 19 kD [PMID 1953646]. The HS06790 gene that encodes the enzyme was assigned to chromosome 16 at band q24.3 [PMID 8325655, 8434612]. cDNAs encoding the protein have been isolated and characterized multiple times [PMID 1755850, 8020961, 8001980]. A cDNA isolated from human placenta was expressed in deficient fibroblasts, resulting in higher sulfatase activity [PMID 1755850]. Sequence alterations including point mutations, misense, nonsense, and those affecting splicing result in a deficiency of this enzyme, leading to the lysosomal storage disorder Morquio A syndrome, an autosomal recessive disease [PMID 9298823, 10814710, 11524742, 12442278].
   follows step 1
4. H2O + an N-acetyl-β-D-galactosalaminyl-[glycan] => N-acetyl-β-D-galactosamine + a glycan (EC 3.2.1.52; RXN-11622)
   enzyme: Beta-hexosaminidase subunit beta chain A, gene not recorded; located in lysosome. Note: The β subunit of β-hexosaminidase is cleaved by proteolytic processing into two subunits - β-hexosaminidase subunit β chain A and β-hexosaminidase subunit β chain B.
   enzyme: N-acetyl-β-D-galactosaminidase, encoded by HEXA; evidence: experimental, PMID 8652542. Note: There are 3 forms of β-hexosaminidase in mammals: β-hexosaminidase A is a trimer composed of one α subunit, one β chain A subunit and one β chain B subunit; β-hexosaminidase B is a tetramer of two β chain A subunits and two β chain B subunits; and β hexosaminidase S is an homodimer of two α subunits [PMID 8663217]. The two β chains are derived from the cleavage of the β subunit precursor encoded by HS00629 [PMID 2965147]. The enzymes are responsible for the degradation of a variety of other molecules containing terminal N-acetyl hexosamine residues, including glycoproteins, glycolipids, and proteoglycans. The two subunits are similar to each other, with some differences. The site on the β-subunit primarily degrades neutral substrates, whereas the α-subunit site is, in addition, active against sulfated substrates [PMID 8663217]. The main substrate for β-hexosaminidase A is the ganglioside GM2 [PMID 10571007]. Activity towards this substrate requires a cofactor - a small glycolipid transport protein known as the GM2 activator protein (GM2A) [PMID 10571007]. The HS06726 gene has been mapped to chromosomal region 15q23-q24 [PMID 1829032]. cDNAs have been cloned [PMID 2933746, 3013851] and the gene has been characterized [PMID 2952641]. Mutations in either gene lead to an accumulation of GM2 ganglioside in neurons and neurodegenerative disorders termed the GM2 gangliosidoses [PMID 1720305, 8357844]. In addition, mutations in the α subunit gene lead to Tay-Sachs disease (GM2-gangliosidosis type I) [PMID 1829032]. The most common Tay-Sachs allele worldwide contains a 4-bp insertion in exon 11 that produces a downstream premature termination codon [PMID 7887427].
   enzyme: N-acetyl-β-D-galactosaminidase, encoded by HEXA; evidence: experimental, PMID 11707436. Note: There are 3 forms of β-hexosaminidase in mammals: β-hexosaminidase A is a trimer composed of one α subunit, one β chain A subunit and one β chain B subunit; β-hexosaminidase B is a tetramer of two β chain A subunits and two β chain B subunits; and β hexosaminidase S is an homodimer of two α subunits [PMID 8663217]. The two β chains are derived from the cleavage of the β subunit precursor encoded by HS00629 [PMID 2965147]. The enzymes are responsible for the degradation of a variety of other molecules containing terminal N-acetyl hexosamine residues, including glycoproteins, glycolipids, and proteoglycans. The two subunits are similar to each other, with some differences. The site on the β-subunit primarily degrades neutral substrates, whereas the α-subunit site is, in addition, active against sulfated substrates [PMID 8663217]. The main substrate for β-hexosaminidase A is the ganglioside GM2 [PMID 10571007]. The role of β hexosaminidase S is less well defined. Experiments conducted with double knockout mice revealed that these mice accumulated products of incomplete dermatan sulfate degradation and fragments of N-glycan degradation [PMID 11707436]. In vitro, recombinant S enzyme was highly active on water-soluble and amphiphilic glycoconjugates including artificial substrates, sulfated GAG fragments, and the sulfated glycosphingolipid SM2 [PMID 11707436]. The HS06726 gene has been mapped to chromosomal region 15q23-q24 [PMID 1829032]. cDNAs have been cloned [PMID 2933746, 3013851] and the gene has been characterized [PMID 2952641]. Due to the activity of β-hexosaminidase A, mutations in the HS06726 gene lead to an accumulation of GM2 ganglioside in neurons and neurodegenerative disorders termed the GM2 gangliosidoses [PMID 1720305, 8357844] as well as to Tay-Sachs disease (GM2-gangliosidosis type I) [PMID 1829032]. The most common Tay-Sachs allele worldwide contains a 4-bp insertion in exon 11 that produces a downstream premature termination codon [PMID 7887427].
   enzyme: N-acetyl-β-D-galactosaminidase, gene not recorded (protein β-hexosaminidase B); evidence: experimental, PMID 8652542. Note: There are 3 forms of β-hexosaminidase in mammals: β-hexosaminidase A is a trimer composed of one α subunit, one β chain A subunit and one β chain B subunit; β-hexosaminidase B is a tetramer of two β chain A subunits and two β chain B subunits; and β hexosaminidase S is an homodimer of two α subunits [PMID 8663217]. The two β chains are derived from the cleavage of the β subunit precursor encoded by HS00629 [PMID 2965147]. The enzymes are responsible for the degradation of a variety of other molecules containing terminal N-acetyl hexosamine residues, including glycoproteins, glycolipids, and proteoglycans. The two subunits are similar to each other, with some differences. The site on the β-subunit primarily degrades neutral substrates, whereas the α-subunit site is, in addition, active against sulfated substrates [PMID 8663217]. Unlike β-hexosaminidase A, β-hexosaminidase B does not accept ganglioside GM2 as a substrate [PMID 8663217]. The HS00629 gene has been isolated and characterized [PMID 2977375, 2964638], and cDNA clones have been isolated [PMID 2579389, 2147427]. Mutations in the HS00629 gene lead to an accumulation of GM2 ganglioside in neurons and neurodegenerative disorders termed the GM2 gangliosidoses [PMID 1720305, 8357844].
   follows step 2

Genes (6): HYAL1, SPAM1, HYAL4, ARSB, GALNS, HEXA

Identifier: PWY-6573
Pathway class: Glycan Degradation; Glycosaminoglycan Degradation
Evidence: computational, experimental
References: PMID 570972

Summary:
Chondroitin sulfate is a sulfated glycosaminoglycan composed of alternating units of N-acetyl-β-D-galactosamine(β1,3)β-D-glucuronate linked to each other by a β(1,4) linkage. It is usually found attached to proteins as part of a proteoglycan. Chondroitin sulfate is a major component of connective tissue matrix (such as skin and cartilage), but is also found on cell surface and basement membranes and in intracellular granules of certain cells. Functions in matrix locations are mainly structural, while functions in membranes are mainly as receptors. Degradation of chondroitin sulfate within the animal is part of many processes. For example, such degradation increases the permeability of connective tissues and decreases the viscosity of body fluids. Although some of the enzymes involved are circulated in the plasma, the general process of chondroitin sulfate degradation generally takes place in the lysosome. Chondroitin degradation promoted by bacterial of other enzymes is also involved in bacterial pathogenesis and the spread of toxins and venoms. The process starts with hydrolysis of the large chondroitin sulfate polymer to small segments, which is catalyzed by a family of enzymes known as hyaluronidases. One of these enzymes, encoded by the HYAL4, is a dedicated chondroitinase. Others, encoded by HYAL1 and SPAM1, have higher affinity towards hyaluronan, but also degrade chondroitin sulfate at a lower rate. Depending on the enzyme, the large chondroitin sulfate polymers are degraded into smaller oligosaccharides, often hexa- and tetrasaccharides, and eventually into disaccharides. Since the sugars in the chondroitin sulfate molecule are sulfated, dedicated enzymes, such as the arylsulfatase B and N-acetylgalactosamine-6-sulfatase remove the sulfate groups, resulting in regular disaccharide molecules that can be degraded further into basic building blocks.
